Pathway figure: Model for control of carbon source-dependent growth and development by GPR-4 and heterotrimeric G proteins in N
Paper: GPR-4 Is a Predicted G-Protein-Coupled Receptor Required for Carbon Source-Dependent Asexual Growth and Development in Neurospora crassa. Liande Li, et al. Eukaryot Cell. 2006 Aug;5(8):1287-1300. PMC1539153, F6
Automatic matches of the figure's words to Homo sapiens gene names (unchecked): GNGT1, GNB1, GPR4, CR1

Caption: Model for control of carbon source-dependent growth and development by GPR-4 and heterotrimeric G proteins in N. crassa. During growth on poor carbon sources such as glycerol, ligand binding to GPR-4 activates a GNA-1 signaling pathway to modulate growth (mass accumulation), conidiation, and aerial hypha formation. A likely effector is adenylyl cyclase, but other downstream targets may also be regulated by the GPR-4/GNA-1 pathway. GNA-2 and GNA-3 also regulate mass accumulation on glycerol medium, through a GPR-4-independent mechanism. The ligands that bind to GPR-4 are currently unknown but may include sugars or other cellular metabolites.
